SBML model, repository sybila/bn-ck-analysis: Processing of Spz Network from the Drosophila Signaling Pathway

Publication: PMID 23868318

A limited number of signalling pathways are involved in the specification of cell fate during the development of all animals. Several of these pathways were originally identified in Drosophila. To clarify their roles, and possible cross-talk, we have built a logical model for the nine key signalling pathways recurrently used in metazoan development. In each case, we considered the associated ligands, receptors, signal transducers, modulators, and transcription factors reported in the literature. Implemented using the logical modelling software GINsim, the resulting models qualitatively recapitulate the main characteristics of each pathway, in wild type as well as in various mutant situations (e.g. loss-of-function or gain-of-function). These models constitute pluggable modules that can be used to assemble comprehensive models of complex developmental processes. Moreover, these models of Drosophila pathways could serve as scaffolds for more complicated models of orthologous mammalian pathways. Comprehensive model annotations and GINsim files are provided for each of the nine considered pathways.

Compartments: extracellular; cytosol

Species
- GramP_Bact: symbol S_2; in extracellular; fixed. Gram positive bacteria
- Fungi: symbol S_5; in extracellular; fixed. Eukaryotic organism
- Nec: symbol S_13; in extracellular; fixed. necrotic (Nec) gene codes for the serine protease inhibitor (Serpin) SPN43Ac UniProt ID: Q6V6F8 Gene Name: nec
- Pipe: symbol S_17; in extracellular; fixed. Heparan sulfate 2-O-sulfotransferase pipe UniProt ID: Q86BJ3
- DV_patterning: symbol S_18; in extracellular; fixed. This is an input node [1].
- GramN_Bact: symbol S_19; in extracellular; fixed. Gram negative bacteria
- DAP: symbol S_1; in cytosol; initial 0; levels 0-1. Diaminopimelic acid
- PGRP_SA: symbol S_3; in cytosol; initial 0; levels 0-1. Peptidoglycan-recognition protein SA UniProt ID: Q9VYX7
- Ndl: symbol S_4; in cytosol; initial 0; levels 0-1. Serine protease nudel UniProt ID: P98159
- Gd: symbol S_6; in cytosol; initial 0; levels 0-1. Serine Protease Gd (gastrulation defective) UniProt ID: O62589 Gene Name: gd
- GNBP1: symbol S_7; in cytosol; initial 0; levels 0-1. GNBP Glucan Recognition Protein 1 UniProt ID: B4PJ04 Gene Name: GNBP1 Gene ID: 4
- PGRP_SD: symbol S_8; in cytosol; initial 0; levels 0-1. Peptidoglycan-recognition protein SD UniProt ID: Q9VS97
- Grass: symbol S_9; in cytosol; initial 0; levels 0-1. Grass (Gram-positive specific serine protease) UniProt ID: Q9VB68 Gene Name: Grass
- Psh: symbol S_10; in cytosol; initial 0; levels 0-1. protease PSH (Persephone) UniProt ID: Q9VWU1 Gene Name: psh Gene ID: 32832
- Easter: symbol S_11; in cytosol; initial 0; levels 0-1. Serine protease easter UniProt ID: P13582 Gene Name: Ea
- Spd: symbol S_12; in cytosol; initial 0; levels 0-1. Serine Protease Spheriod UniProt ID: Q04LF4
- Snk: symbol S_14; in cytosol; initial 0; levels 0-1. Serine protease Snake UniProt ID: P05049 Gene Name: Snk
- Spirit: symbol S_15; in cytosol; initial 0; levels 0-1. serine protease inhibitor response integrator UniProt ID: E6ZCQ9 Gene Name: Spirit Gene ID: 31797
- Spz: symbol S_16; in cytosol; initial 0; levels 0-1. Protein spaetzle of the Toll pathway ligand UniProt ID: P48607
- ModSP: symbol S_20; in cytosol; initial 0; levels 0-1. modular serine protease (modSP) UniProt ID: Q9VER6 Gene Name: mod SP Gene ID: 42032
- GNBP3: symbol S_21; in cytosol; initial 0; levels 0-1. Gram-negative bacteria-binding protein 3 UniProt ID: Q9NHA8
- Sphinx: symbol S_22; in cytosol; initial 0; levels 0-1. Serine protease Sphinx 1 UniProt ID: Q8IQ79
- SPE: symbol S_23; in cytosol; initial 0; levels 0-1. Spatzle-processing enzyme (SPE) UniProt ID: Q9VCJ8
- Viru_Fact: symbol S_24; in cytosol; initial 0; levels 0-1. Virulence Factor

Logical rules
- DAP: level 1 if S_19 = 1; otherwise 0
   inputs: GramN_Bact (activates)
   GramN_Bact negatively regulates Dap [1]
- PGRP_SA: level 1 if S_2 = 1; otherwise 0
   inputs: GramP_Bact (activates)
   GramP_Bact activates PGRP_SA [1, 2, 3].
- Ndl: level 1 if S_18 = 1; otherwise 0
   inputs: DV_patterning (activates)
   DV_patterning activates Ndl [1]
- Gd: level 1 if S_4 = 1; otherwise 0
   inputs: Ndl (activates)
   Ndl positively regulates Gd [1, 2, 3].
- GNBP1: level 1 if S_2 = 1; otherwise 0
   inputs: GramP_Bact (activates)
   GramP_Bact positively regulates GNBP1 [1]
- PGRP_SD: level 1 if S_1 = 1; otherwise 0
   inputs: DAP (activates)
   DAP activates PGRP_SD [1, 2].
- Grass: level 1 if S_20 = 1; otherwise 0
   inputs: ModSP (activates)
   ModSP positively regulates Grass [1]
- Psh: level 1 if S_24 = 1 and not (S_13 = 1); otherwise 0
   inputs: Nec (inhibits), Viru_Fact (activates)
   Viru_fact positively regulates Psh [1, 2, 3, 4]. Nec inhibits Psh [1, 5].
- Easter: level 1 if S_14 = 1 and S_17 = 1; otherwise 0
   inputs: Snk (activates), Pipe (activates)
   Pipe in conjunction with Snk positively regulates Easter [1, 2, 3, 4]
- Spd: level 1 if S_9 = 1; otherwise 0
   inputs: Grass (activates)
   Grass positively regulates Spd [1, 2, 3].
- Snk: level 1 if S_6 = 1; otherwise 0
   inputs: Gd (activates)
   GD positively regulates Snk [1, 2, 3, 4].
- Spirit: level 1 if S_9 = 1; otherwise 0
   inputs: Grass (activates)
   Grass positively regulates Spirit [1, 2]
- Spz: level 1 if S_23 = 1; otherwise 0
   inputs: SPE (activates)
   SPE positively regulates Spz [1, 2, 3, 4].
- ModSP: level 1 if S_8 = 1 or S_21 = 1 or S_7 = 1 or S_3 = 1; otherwise 0
   inputs: PGRP_SD (activates), GNBP3 (activates), PGRP_SA (activates), GNBP1 (activates)
   PGRP_SD positively regulates ModSP [1]. PGRP_SA positively regulates ModSP [1, 2]. GNBP1 positively regulates ModSP [1, 2]. GNBP3 positively regulates ModSP [1, 2].
- GNBP3: level 1 if S_5 = 1; otherwise 0
   inputs: Fungi (activates)
   Fungi activates GNBP3 [1]
- Sphinx: level 1 if S_9 = 1; otherwise 0
   inputs: Grass (activates)
   Grass positively regulates Sphinx [1]
- SPE: level 1 if S_22 = 1 or S_10 = 1 or S_11 = 1 or S_12 = 1 or S_15 = 1; otherwise 0
   inputs: Spd (activates), Psh (activates), Easter (activates), Sphinx (activates), Spirit (activates)
   Easter positively regulates SPE [1]. Psh positively regulates SPE [1]. Spd positively regulates SPE [1]. Sphinx positively regulates SPE [1]. Spirit positively regulates SPE [1]
- Viru_Fact: level 1 if S_2 = 1 or S_5 = 1; otherwise 0
   inputs: GramP_Bact (activates), Fungi (activates)
   Fungi activates Viru_Fact [1]. GramP_Bact activates Viru_Fact [1].